Pathway figure: Schematic of sphingolipid metabolism
Paper: Bioactive Sphingolipids in the Pathogenesis of Chronic Obstructive Pulmonary Disease. Kengo Koike, et al. Ann Am Thorac Soc. 2018 Dec;15(Suppl 4):S249-S252. PMC6322006, F1
Possible Homo sapiens genes, matched automatically to the figure's text: SPHK2, SPHK1

Caption: (A) Schematic of sphingolipid metabolism. Highlighted are the enzymes responsible for the steady- or conditional-state levels of S1P: SphK1, or SphK2, SPL, and SPP. SphK1 and SPL also catabolize DH-sphingosine produced in the de novo pathway of sphingolipid synthesis (initiated by SPT). Also shown are upstream metabolites in the sphingolipid pathway that can accumulate intracellularly if SphK1 is inhibited. (B) Schematic illustrating how ceramide/S1P rheostat may be disrupted by CS, which inhibits intracellular S1P production and extracellular signaling via S1PR1, thereby weakening prosurvival effects that oppose ceramide-induced cell death by necroptosis. Excessive lung microvascular cell death, in turn, contributes to emphysema development. ALD = aldehydes; ASAH = acid ceramidases; CERS = ceramide synthases; CoA = coenzyme A; CS = cigarette smoke; DEGS = dihydroceramide desaturases; DH = dihydro-; S1P = sphingosine-1-phosphate; S1PR1 = sphingosine-1-phosphate receptor 1; SM = sphingomyelin; SMases = sphingomyelinases; SphK = sphingosine kinase; SPL = sphingosine-1-phosphate lyase; SPP = sphingosine-1-phosphate phosphatase; SPT = serine palmitoyl transferase.
